Relations of Homo sapiens DHRS3 in Comparative Toxicogenomics Database, through Pathway Commons
Pathway Commons computed the links between genes from records about chemicals. Many just mean that two genes share a chemical or a treatment in the cited papers.

DHRS3 catalyses a step that follows the step catalysed by CYP17A1 [PMID 14522586, 15555913, 15562394, 15640159, 16030167, 25451588 and 1 more]; GSTA1 [PMID 23650189, 25451588]; GSTA3 [PMID 18426392, 23650189, 25451588]; HSD17B2 [PMID 16054388, 25451588]; HSD3B1 [PMID 16054388, 25451588]; TNF [PMID 16030167, 25451588].
DHRS3 controls consumption of 4-(N-nitrosomethylamino)-1-(3-pyridyl)butan-1-one [PMID 25451588]; 4-nitroacetophenone [PMID 25451588]; Glyceraldehyde [PMID 25451588]; acetohexamide [PMID 25451588]; androst-4-ene-3,17-dione [PMID 25451588]; benzil [PMID 25451588]; estrone [PMID 25451588].
DHRS3 has its expression controlled by INS [PMID 28628672]; NOG [PMID 27188386]; NR3C2 [PMID 23275455]; TGFB1 [PMID 30165855].
DHRS3 is affected by 1,1,1-Trichloro-2-(o-chlorophenyl)-2-(p-chlorophenyl)ethane [PMID 19371625]; 17alpha-ethynylestradiol [PMID 18936297]; 17beta-estradiol [PMID 19619570, 20660070, 23019147, 23275455, 30165855]; 2,2',5,5'-tetrachlorobiphenyl [PMID 36804509]; 2,3,7,8-tetrachlorodibenzodioxine [PMID 15328365, 15800033, 16611356, 19619570, 20106945, 33387578 and 1 more]; 3-isobutyl-1-methyl-7H-xanthine [PMID 28628672]; 4,4'-sulfonyldiphenol [PMID 30951980, 34831106]; 4-\{[(5,5,8,8-tetramethyl-5,6,7,8-tetrahydronaphthalen-2-yl)carbonyl]amino\}benzoic acid [PMID 16982809]; 4-hydroxyphenyl retinamide [PMID 15958647]; 8-Br-cAMP [PMID 23275455]; Arsenic [PMID 18414638]; Bisphenol B [PMID 34186270]; Copper [PMID 24690739]; Dasatinib [PMID 20579391]; Lactic Acid [PMID 30851411]; N-nitrosodiethylamine [PMID 21527772]; NADP [PMID 25451588]; Nicotine [PMID 23825647]; Resveratrol [PMID 19371625]; Rosiglitazone [PMID 16982809, 21515302]; S-(1,2-dichlorovinyl)-L-cysteine [PMID 33725128, 35811015]; acrylamide [PMID 32763439]; aflatoxin B1 [PMID 19770486, 20106945, 27153756, 30157460]; aldosterone [PMID 23275455]; all-trans-retinoic acid [PMID 15498508, 16054129, 16249480, 17431108, 20488242, 21934132 and 4 more].
DHRS3 is affected by aristolochic acid A [PMID 33212167]; benzo[a]pyrene [PMID 15894712, 19770486, 32234424, 32717239]; benzo[a]pyrene diol epoxide I [PMID 19150397]; benzoates [PMID 29472718]; bexarotene [PMID 17178900]; bis(2-chloroethyl) sulfide [PMID 25102026]; bisphenol A [PMID 19371625, 22576693, 23019147, 25181051, 28628672, 29275510 and 7 more]; bisphenol F [PMID 30951980, 34831106]; butanal [PMID 26079696]; cadmium dichloride [PMID 26472689]; calcitriol [PMID 16002434, 21592394]; cyclosporin A [PMID 20106945, 25562108, 27989131]; dexamethasone [PMID 25136773, 28628672]; diallyl trisulfide [PMID 34995734]; diethylstilbestrol [PMID 19371625]; dioxygen [PMID 24403227]; disulfiram [PMID 24690739]; dorsomorphin [PMID 27188386]; doxorubicin [PMID 30031762]; entinostat [PMID 26272509, 27188386]; fulvestrant [PMID 31601247]; genistein [PMID 19371625, 23019147, 25136773, 26865667]; hydrogen peroxide [PMID 20044591]; indometacin [PMID 28628672]; iron dichloride [PMID 35984750].
DHRS3 is affected by iron molecular entity [PMID 28483490]; isotretinoin [PMID 18769122]; lipopolysaccharide [PMID 35811015]; methylmercury chloride [PMID 34089799]; mifepristone [PMID 22414680]; mono(2-ethylhexyl) phthalate [PMID 36695872]; niclosamide [PMID 36318118]; panobinostat [PMID 26272509, 27188386]; paracetamol [PMID 21420995, 29067470, 29246445]; phenylmercury acetate [PMID 26272509, 27188386]; progesterone [PMID 20660070, 21540246, 23275455]; rigosertib [PMID 22351695]; silicon dioxide [PMID 25895662]; sodium arsenate [PMID 12727804]; sodium arsenite [PMID 12727804]; sunitinib [PMID 31533062]; tamibarotene [PMID 15498508]; temozolomide [PMID 31758290]; testosterone [PMID 21592394]; thapsigargin [PMID 22378314]; tunicamycin [PMID 22378314]; urethane [PMID 28818685]; valproic acid [PMID 17292431, 17963808, 24935251, 25979313, 29154799]; zearalenone [PMID 19371625]; zoledronic acid [PMID 24714768].